MNXR132201: DNA-3-methyladenine glycosylase II

Reaction: inosine (MNXM1103335) + DNA (MNXM634) = Hypoxanthine containing DNA (MNXM167970) + H2O (WATER)
Not balanced or not checked.
Compounds:
- inosine (MNXM1103335; chebi:17596), C10H12N4O5, charge 0, SMILES OC[C@H]1O[C@@H](N2C=NC3=C2N=CN=C3O)[C@H](O)[C@@H]1O
- DNA (MNXM634; keggC:C00039), C15H25O13P2*3, charge 0, SMILES [*][C@H]1C[C@H](OP(=O)(O)OC[C@H]2O[C@@H]([*])C[C@@H]2OP(=O)(O)OC[C@H]2O[C@@H]([*])C[C@@H]2O)[C@@H](CO)O1
- Hypoxanthine containing DNA (MNXM167970; sabiorkM:29079)
- H2O (WATER; mnx:WATER), H2O, charge 0, SMILES [H]O[H]
EC numbers: 3.2.2.21 (DNA-3-methyladenine glycosylase II)

The same reaction in each source database:
- SABIO-RK 13645: H2O + Hypoxanthine containing DNA = DNA + Inosine
